Automatic matches of the figure's words to Homo sapiens gene names (unchecked): CASP14, CASP12, IFNB1, CASP4, CASP10, CASP2, BEX3, CASP6, CASP8, CASP7, CASP5, CASP3, CASP9, CASP1

Caption: Additional and non-obvious functions of apoptotic cells. (a) Regeneration: In the metazoan Hydra, tissue injury can lead to apoptosis of the cells, which stimulates regenerative processes in the nearby viable tissues via a process called ‘apoptosis-induced compensatory proliferation’. Apoptosis is required for the re-growth of the new Hydra head. (b) Caspase-dependent inhibition of interferon production: In the context of a viral infection, apoptosis leads to the activation of caspases that is linked to inhibiting interferon-α/β (IFN-α/β) production induced by the mitochondrial DNA (mtDNA)-mediated activation of the cGAS-STING pathway. (c) Myoblast fusion: During muscle development and regeneration after muscle injury, apoptosis of myoblasts triggers BAI1 signaling through the ELMO-DOCK complex, leading to Rac activation. This pathway contributes to the fusion of healthy myoblasts with the nascent myotube and promotes muscle development and regeneration. (d) Pathogen exploitation of engulfment receptors: Bacteria, parasites and even viruses have evolved to utilize the apoptotic cell engulfment receptors for the cellular entry and induction of anti-inflammatory signaling in the host cell (phagocyte), aiding in the establishment and persistence of infection.
Paper: Phagocytosis of apoptotic cells in homeostasis. Sanja Arandjelovic, et al. Nat Immunol. ;16(9):907-917. PMC4826466, F4
Pathway figure: Additional and non-obvious functions of apoptotic cells
